L-lysine biosynthesis via DAP pathway in Actinobacillus pleuropneumoniae serotype 5b (strain L20)

Class: Amino-acid biosynthesis

Sub-pathway: (S)-tetrahydrodipicolinate from L-aspartate
Step 3 of 4: 4-hydroxy-tetrahydrodipicolinate synthase, gene dapA (APL_0899), UniProt A3N0Q9, EC 4.3.3.7
  L-aspartate 4-semialdehyde + pyruvate = (2S,4S)-4-hydroxy-2,3,4,5-tetrahydrodipicolinate + H2O + H(+) [RHEA:34171]
  Location: Cytoplasm
  Function: Catalyzes the condensation of (S)-aspartate-beta-semialdehyde [(S)-ASA] and pyruvate to 4-hydroxy-tetrahydrodipicolinate (HTPA).
  Evidence for the pathway: by sequence model
Step 4 of 4: 4-hydroxy-tetrahydrodipicolinate reductase, gene dapB (APL_0684), UniProt A3N048, EC 1.17.1.8
  (S)-2,3,4,5-tetrahydrodipicolinate + NAD(+) + H2O = (2S,4S)-4-hydroxy-2,3,4,5-tetrahydrodipicolinate + NADH + H(+) [RHEA:35323]
  (S)-2,3,4,5-tetrahydrodipicolinate + NADP(+) + H2O = (2S,4S)-4-hydroxy-2,3,4,5-tetrahydrodipicolinate + NADPH + H(+) [RHEA:35331]
  Location: Cytoplasm
  Evidence for the pathway: by sequence model

Sub-pathway: LL-2,6-diaminopimelate from (S)-tetrahydrodipicolinate (succinylase route)
Step 1 of 3: 2,3,4,5-tetrahydropyridine-2,6-dicarboxylate N-succinyltransferase, gene dapD (APL_1861), UniProt A3N3F7, EC 2.3.1.117
  (S)-2,3,4,5-tetrahydrodipicolinate + succinyl-CoA + H2O = (S)-2-succinylamino-6-oxoheptanedioate + CoA [RHEA:17325]
  Location: Cytoplasm
  Evidence for the pathway: by sequence model
Step 3 of 3: Succinyl-diaminopimelate desuccinylase, gene dapE (APL_1873), UniProt A3N3G9, EC 3.5.1.18
  N-succinyl-(2S,6S)-2,6-diaminopimelate + H2O = (2S,6S)-2,6-diaminopimelate + succinate [RHEA:22608]
  Cofactors: Zn(2+), Co(2+)
  Evidence for the pathway: by sequence model

Sub-pathway: DL-2,6-diaminopimelate from LL-2,6-diaminopimelate
Step 1 of 1: Diaminopimelate epimerase, gene dapF (APL_1531), UniProt A3N2H9, EC 5.1.1.7
  (2S,6S)-2,6-diaminopimelate = meso-2,6-diaminopimelate [RHEA:15393]
  Location: Cytoplasm
  Evidence for the pathway: by sequence model
